A lipid-related gene of Macaca mulatta (LIPID MAPS Proteome Database).

Similarity: Belongs to the nuclear hormone receptor family.
Similarity: Contains nuclear receptor DNA-binding domain.
KEGG pathways: Endocrine and other factor-regulated calcium reabsorption; Mineral absorption; Tuberculosis
GO function: calcitriol binding (IEA); calcitriol receptor activity (IEA); lithocholic acid binding (IEA); lithocholic acid receptor activity (IEA); sequence-specific DNA binding (IEA); steroid hormone receptor activity (IEA); vitamin D response element binding (IEA); zinc ion binding (IEA)
GO process: calcium ion transport (IEA); cell morphogenesis (IEA); cellular calcium ion homeostasis (IEA); decidualization (IEA); intestinal absorption (IEA); lactation (IEA); mammary gland branching involved in pregnancy (IEA); negative regulation of keratinocyte proliferation (IEA); negative regulation of transcription from RNA polymerase II promoter (IEA); organ morphogenesis (IEA); positive regulation of apoptotic process involved in mammary gland involution (IEA); positive regulation of keratinocyte differentiation (IEA); positive regulation of transcription from RNA polymerase II promoter (IEA); positive regulation of vitamin D 24-hydroxylase activity (IEA); regulation of calcidiol 1-monooxygenase activity (IEA); skeletal system development (IEA)
GO component: nucleus (IEA)
Domains: Nuclear hormone receptor, ligand-binding; Nuclear hormone receptor, ligand-binding, core; Steroid hormone receptor; Vitamin D receptor; Zinc finger, NHR/GATA-type; Zinc finger, nuclear hormone receptor-type

Name of this entry: VDR, vitamin D (1,25- dihydroxyvitamin D3) receptor (Macaca mulatta).